CAZyme families that share one substrate:

CE1 (EC 2.3.1.122)
GH13 (EC 3.2.1.93)
GH15 (EC 3.2.1.28)
GH37 (EC 3.2.1.28)
GH13 (EC 3.2.1.28)

This is CAZyme families acting on trehalose.